MNXR196714: 2-amino-5-carboxymuconate 6-semialdehyde deaminase

Reaction: 2-hydroxy-5-carboxymuconate-6-semialdehyde (MNXM1369704) + NH4(+) (MNXM729302) = H(+) (MNXM1) + (2Z,4Z)-2-amino-5-formylhexa-2,4-dienedioate (MNXM97277) + H2O (WATER)
Mass and charge balanced.

The same reaction in each source database:
- ModelSEED rxn45203 (2-amino-5-carboxymuconate 6-semialdehyde deaminase): H2O + (2Z,4Z)-2-amino-5-carboxymuconate-6-semialdehyde = NH3 + (2Z,4Z)-2-hydroxy-5-carboxymuconate-6-semialdehyde
